ELP5: pathway-derived functional interactions
Reactome functional interaction network. Organism: Homo sapiens.

- ELP5 acts on [catalysis] H4C1.
- ELP5 is functionally linked, without direction, to [same complex] ELP1, ELP2, ELP3, ELP4, ELP6.